NDP: innate immunity interactions
Curated in InnateDB. Organism: Homo sapiens.

- NDP interacts with FZD4 (physical association). competition binding, fibroblast, kidney, PMID 21856951; imaging technique, PMID 17955262; affinity chromatography technology, PMID 15035989